Metabolic pathway of CYP-derived epoxylipids
Mitochondrial Dysfunction and Inflammaging in Heart Failure: Novel Roles of CYP-Derived Epoxylipids. Hedieh Keshavarz-Bahaghighat, et al. Cells. 2020 Jul;9(7):1565. PMC7408578, F1

Overview of metabolic pathway of CYP-derived epoxylipids. LA, AA, ALA, EPA, and DHA are essential dietary fatty acids and are found in membrane phospholipids. AA: arachidonic acid; ALA: α-linolenic acid; CYP: cytochrome P450. DiHOME: dihydroxyoctadecenoic acid; DHA: docosahexaenoic acid; DiHDPA: dihydroxydocosapentaneoic acid; DHEQ: dihydroxyeicosatetraenoic acid; DHET: dihydroxyeicosatrienoic acid; EET: epoxyeicosatrienoic acid; EDP: epoxydocosapentaenoic acid; EEQ: epoxyeicosatetraenoic acid; EpOME: epoxyoctadecamonoenic acid; LA: linoleic acid; PUFA: poly unsaturated fatty acid, sEH: soluble epoxide hydrolase.
